lgmn (ZFIN:ZDB-GENE-021030-1)
Organism: Danio rerio
Type: Gene Ontology causal activity model

Annotated activities:
- lgmn acts causally upstream of or within axon regeneration [PMID 24747977]
- lgmn acts causally upstream of or within negative regulation of osteoblast differentiation [PMID 28162997]
- lgmn acts causally upstream of or within negative regulation of bone mineralization [PMID 28162997]
- lgmn acts causally upstream of or within tissue regeneration [PMID 24747977]